Reaction: L-Tyrosyl-tRNA(Tyr) <-> tRNA(Tyr) + Cyclo(L-Tyr-L-Tyr) (SABIO-RK)

Mycobacterium tuberculosis: cyclo(L-tyrosyl-L-tyrosyl) synthase (EC 2.3.2.21), Rv2275 (P9WPF9). Source: The structure and mechanism of the Mycobacterium tuberculosis cyclodityrosine synthetase (PMID 20852636).
  L-Tyrosyl-tRNA(Tyr) => Cyclo(L-Tyr-L-Tyr) + tRNA(Tyr); rate law Michaelis-Menten; recombinant; pH 7.5, 37 °C; concentration(L-Tyrosyl-tRNA(Tyr)) 1.65e-06 to 1.66e-05 M, concentration(unknown compound) 2.5e-08 to 5e-08 M, kcat/Km(L-Tyrosyl-tRNA(Tyr)) 7e+05 M^-1 s^-1, Km(L-Tyrosyl-tRNA(Tyr)) 3.6e-06 ± 3e-07 M, kcat 2.5 ± 0.06 s^-1